Subunit: AURKB
Organism: Homo sapiens

Complexes listed under this subunit:
- AURKB, INCENP [PDB, hu.MAP; PDB:4af3]
- AURKB-VRK1 complex: AURKB, VRK1 [CORUM; PMID 29340707]
- RasGAP-AURKB-survivin complex: BIRC5, RASA1, AURKB [CORUM; PMID 11976319]
- AuroraB-AuroraC-INCENP complex: AURKA, AURKB, INCENP [CORUM; PMID 27332895]
- BIRC5, ZWINT, CENPC, CDCA8, PMF1, KNL1, AURKB, NSL1, MIS12, DSN1, INCENP [KEGG-MEDICUS]
- RasGAP-AURKA/AURKB-survivin complex: AURKA, BIRC5, RASA1, AURKB [Compleat; PMID 11976319]
- BIRC5-AURKB-INCENP-EVI5 complex: BIRC5, EVI5, AURKB, INCENP [CORUM, Compleat; PMID 16764853]
- Aurora B-INCENP protein kinase complex: AURKA, AURKB, STK36, AURKC, MAGED1 [Compleat; PMID 10385519]
- chromosome passenger complex: BIRC5, CDCA8, AURKB, AURKC [Compleat; PMID 18591255, 15260989, 19774610]
- Chromosomal passenger complex CPC (CDCA8, AURKB, BIRC5): BIRC5, CDCA8, AURKB [CORUM, Compleat; PMID 15260989]
- Chromosomal passenger complex CPC (INCENP, BIRC5, AURKB): BIRC5, AURKB, INCENP [CORUM, Compleat; PMID 12925766]
- CPC: BIRC5, CDCA8, AURKB, INCENP [CORUM, Compleat, ComplexPortal, KEGG-MEDICUS, SIGNOR; PMID 14755292, 23175282, 17099693, 16571674; PDB:6YIE, PDB:2RAW, PDB:2RAX, PDB:2QFA]